Organism: Bordetella bronchiseptica (strain ATCC BAA-588 / NCTC 13252 / RB50) (Alcaligenes bronchisepticus)

Member: Phosphatidylglycerol--prolipoprotein diacylglyceryl transferase, gene lgt (BB4217), UniProt Q7WFQ4, EC 2.5.1.145
  L-cysteinyl-[prolipoprotein] + a 1,2-diacyl-sn-glycero-3-phospho-(1'-sn-glycerol) = an S-1,2-diacyl-sn-glyceryl-L-cysteinyl-[prolipoprotein] + sn-glycerol 1-phosphate + H(+) [RHEA:56712]
  Location: Cell inner membrane; Multi-pass membrane protein
  Evidence for the pathway: by sequence model

Pathway: lipoprotein biosynthesis (diacylglyceryl transfer) (protein modification) in Bordetella bronchiseptica (strain ATCC BAA-588 / NCTC 13252 / RB50) (Alcaligenes bronchisepticus).
